chromatin relaxation
Signalling relations curated in SPIKE. Organism: Homo sapiens.

- Upstream: TRIM28 activates (+) chromatin relaxation by indirect [Huertas 2009, PMID 19218832]
- Upstream: SWI/SNF activates (+) chromatin relaxation [Roberts 2004, PMID 14964309]